Kinetic measurements of one enzymatic reaction
Homo sapiens: arachidonate 5-lipoxygenase (EC 1.13.11.34), ALOX5 (P09917). Source: Characterization and separation of the arachidonic acid 5-lipoxygenase and linoleic acid omega-6 lipoxygenase (arachidonic acid 15-lipoxygenase) of human polymorphonuclear leukocytes (PMID 3920219).
  - forward direction; tissue polymorphonuclear leukocyte; pH 7.5, 22 °C; Vmax 8.333e-08 mol s^-1 g^-1, concentration(Eicosapentaenoic acid) 2.5e-06 to 0.0001 M, Km(Eicosapentaenoic acid) 2.5e-05 M

Reaction: O2 + Eicosapentaenoic acid <-> 5-Hydroperoxy-6,8,11,14,17-eicosapentaenoate (SABIO-RK)